L-histidine biosynthesis in Mycobacterium bovis (strain ATCC BAA-935 / AF2122/97)

Class: Amino-acid biosynthesis

Sub-pathway: L-histidine from 5-phospho-alpha-D-ribose 1-diphosphate
Step 1 of 9: ATP phosphoribosyltransferase, gene hisG (BQ2027_MB2145C), UniProt P60760, EC 2.4.2.17
  1-(5-phospho-beta-D-ribosyl)-ATP + diphosphate = 5-phospho-alpha-D-ribose 1-diphosphate + ATP [RHEA:18473]
  Cofactors: Mg(2+)
  Regulation: Feedback inhibited by histidine.
  Location: Cytoplasm
Step 2 of 9: Phosphoribosyl-ATP pyrophosphatase, gene hisE (BQ2027_MB2146C), UniProt P0A5B2, EC 3.6.1.31
  1-(5-phospho-beta-D-ribosyl)-ATP + H2O = 1-(5-phospho-beta-D-ribosyl)-5'-AMP + diphosphate + H(+) [RHEA:22828]
  Location: Cytoplasm
Step 3 of 9: Phosphoribosyl-AMP cyclohydrolase, gene hisI (BQ2027_MB1632), UniProt P0A5B4, EC 3.5.4.19
  1-(5-phospho-beta-D-ribosyl)-5'-AMP + H2O = 1-(5-phospho-beta-D-ribosyl)-5-[(5-phospho-beta-D-ribosylamino)methylideneamino]imidazole-4-carboxamide [RHEA:20049]
  Cofactors: Mg(2+), Zn(2+)
  Location: Cytoplasm
  Evidence for the pathway: by sequence model
Step 4 of 9: Phosphoribosyl isomerase A, gene priA (BQ2027_MB1629), UniProt P60579, EC 5.3.1.16, 5.3.1.24
  1-(5-phospho-beta-D-ribosyl)-5-[(5-phospho-beta-D-ribosylamino)methylideneamino]imidazole-4-carboxamide = 5-[(5-phospho-1-deoxy-D-ribulos-1-ylimino)methylamino]-1-(5-phospho-beta-D-ribosyl)imidazole-4-carboxamide [RHEA:15469]
  N-(5-phospho-beta-D-ribosyl)anthranilate = 1-(2-carboxyphenylamino)-1-deoxy-D-ribulose 5-phosphate [RHEA:21540]
  Location: Cytoplasm
Step 5 of 9: Imidazole glycerol phosphate synthase subunit HisF, gene hisF (BQ2027_MB1631), UniProt Q7VEW8, EC 4.3.2.10
  5-[(5-phospho-1-deoxy-D-ribulos-1-ylimino)methylamino]-1-(5-phospho-beta-D-ribosyl)imidazole-4-carboxamide + L-glutamine = D-erythro-1-(imidazol-4-yl)glycerol 3-phosphate + 5-amino-1-(5-phospho-beta-D-ribosyl)imidazole-4-carboxamide + L-glutamate + H(+) [RHEA:24793]
  Location: Cytoplasm
  Function: IGPS catalyzes the conversion of PRFAR and glutamine to IGP, AICAR and glutamate. The HisF subunit catalyzes the cyclization activity that produces IGP and AICAR from PRFAR using the ammonia provided by the HisH subunit.
  Evidence for the pathway: by sequence model
Step 5 of 9: Imidazole glycerol phosphate synthase subunit HisH, gene hisH (BQ2027_MB1628), UniProt P59957, EC 4.3.2.10, 3.5.1.2
  5-[(5-phospho-1-deoxy-D-ribulos-1-ylimino)methylamino]-1-(5-phospho-beta-D-ribosyl)imidazole-4-carboxamide + L-glutamine = D-erythro-1-(imidazol-4-yl)glycerol 3-phosphate + 5-amino-1-(5-phospho-beta-D-ribosyl)imidazole-4-carboxamide + L-glutamate + H(+) [RHEA:24793]
  L-glutamine + H2O = L-glutamate + NH4(+) [RHEA:15889]
  Location: Cytoplasm
Step 6 of 9: Imidazoleglycerol-phosphate dehydratase, gene hisB (BQ2027_MB1627), UniProt P64369, EC 4.2.1.19
  D-erythro-1-(imidazol-4-yl)glycerol 3-phosphate = 3-(imidazol-4-yl)-2-oxopropyl phosphate + H2O [RHEA:11040]
  Location: Cytoplasm
  Evidence for the pathway: by sequence model
Step 7 of 9: Histidinol-phosphate aminotransferase, gene hisC (BQ2027_MB1626), UniProt P0A679, EC 2.6.1.9
  L-histidinol phosphate + 2-oxoglutarate = 3-(imidazol-4-yl)-2-oxopropyl phosphate + L-glutamate [RHEA:23744]
  Cofactors: pyridoxal 5'-phosphate
  Evidence for the pathway: by sequence model
Step 9 of 9: Histidinol dehydrogenase, gene hisD (BQ2027_MB1625), UniProt P63951, EC 1.1.1.23
  L-histidinol + 2 NAD(+) + H2O = L-histidine + 2 NADH + 3 H(+) [RHEA:20641]
  Cofactors: Zn(2+)
